Data on one enzyme class from the literature (BRENDA) (part 9 of 9)
Function in Crassostrea gigas: evolution (the genes encoding the three subunits of AMPK are highly conserved in eukaryotic species for which complete genome sequences are available, including vertebrates, invertebrates, plants, fungi, and protozoa) [Guevelou 2013]; physiological function (sex-specific regulation of AMP-activated protein kinase alpha in the Pacific oyster Crassostrea gigas. AMPKalpha activation might play a sex-dependent role in management of energy during gametogenesis in oyster) [Guevelou 2013]; physiological function (sex-specific regulation of AMP-activated protein kinase in the Pacific oyster Crassostrea gigas) [Guevelou 2013]
Source tissue in Crassostrea gigas: gonad (of female and male oysters, expression of AMP-activated protein kinase (AMPK) subunits during gametogenesis in the gonad, overview. AMPK beta transcripts in the gonad at different reproductive stages decrease from stage 1 to 3) [Guevelou 2013]; gonad (of female and male oysters, expression of AMP-activated protein kinase (AMPK) subunits during gametogenesis in the gonad, overview. AMPK gamma transcripts amounts in the gonad at different reproductive stages are quit constant) [Guevelou 2013]; gonad (of female and male oysters, expression of AMP-activated protein kinase (AMPK) subunits during gametogenesis in the gonad, overview. Subunit AMPK alpha mRNA levels are more abundant in males at the first stage of gametogenesis, when mitotic activity and the differentiation of germinal cells occur, and are always more abundant in males than in females. AMPKalpha Thr172 phosphorylation appears to be almost totally inhibited in mature female gonads at stage 3, at the time when accumulation of reserves in oocytes is promoted, while it remains at a high level in mature spermatozoa. Truncated (45-kDa) and entire (62-kDa) AMPK alpha proteins are detected in gonads of both males and females at all reproductive stages. In both males and females, AMPK alpha truncated protein is detected at a very low level, and its amount does not vary significantly during reproduction, while the entire AMPK alpha protein is detected at a high level, and its amount varies significantly during reproduction. AMPK alpha transcripts in the gonad at different reproductive stages decreases from stage 1 to 3) [Guevelou 2013]; activity status of AMPK in the gonadic tissue of male and female oysters reared under natural conditions [Guevelou 2013]; oocyte [Guevelou 2013]; spermatozoon [Guevelou 2013]
Post-translational modification in Crassostrea gigas: lipoprotein (the subunit beta sequence contains an N-myristoylation site) [Guevelou 2013]; phosphoprotein (phosphorylation of the catalytic AMPK alpha protein at threonine 172) [Guevelou 2013]; phosphoprotein (serine 108 and serine 182 phosphorylation sites in subunit beta) [Guevelou 2013]
Subunits in Crassostrea gigas: x * 60000, alpha-subunit, SDS-PAGE [Guevelou 2013]; heterotrimer (AMPK is a heterotrimeric kinase composed of a catalytic alpha subunit and two regulatory subunits, beta and gamma) [Guevelou 2013]
Molecular weight in Crassostrea gigas: 60000 Da [Guevelou 2013]
Cloning in Crassostrea gigas: DNA and amino acid sequence determination and analysis, phylogenetic tree, real-time PCR expression analysis of the AMPK alpha, beta, and gamma subunits, overview [Guevelou 2013]
Activators (+) in Penaeus vannamei: AMP [Xu 2016]
Expression in Penaeus vannamei: up-regulated (in the muscle subunit AMPK-gamma mRNA is significantly up-regulated at low salinity relative to controls. Muscle and hepatopancreas show increases in enzyme protein after 6 h exposure to low salinity, but there are no differences seen after long term acclimation) [Xu 2016]; up-regulated (the mRNA level of subunit AMPK-alpha is up-regulated in the hepatopancreas and muscle after acute low-salinity stress at 3 psu for 6 h compared with control salinity at 20 psu. After 8-week salinity stress at 3 psu, AMPK-alpha and mRNA level in the hepatopancreas is significantly higher than those of the control at 30 psu. Muscle and hepatopancreas show increases in enzyme protein after 6 h exposure to low salinity, but there are no differences seen after long term acclimation) [Xu 2016]; up-regulated (the mRNA level of subunit AMPK-beta is up-regulated in the hepatopancreas and muscle after acute low-salinity stress at 3 psu for 6 h compared with control salinity at 20 psu. After 8-week salinity stress at 3 psu, AMPK-beta mRNA level in the hepatopancreas is significantly higher than those of the control at 30 psu. Muscle and hepatopancreas show increases in enzyme protein after 6 h exposure to low salinity, but there are no differences seen after long term acclimation) [Xu 2016]
Source tissue in Penaeus vannamei: eyestalk [Xu 2016]; gill (high expression) [Xu 2016]; hepatopancreas [Xu 2016]; muscle (high expression) [Xu 2016]
Subunits in Penaeus vannamei: x * 110700, subunit AMPK-gamma, calculated from amino acid sequence [Xu 2016]; x * 33000, subunit AMPK-beta, calculated from amino acid sequence [Xu 2016]; x * 58800, subunit AMPK-alpha, calculated from amino acid sequence [Xu 2016]
pI in Penaeus vannamei: 5.9 (subunit AMPK-beta, calculated from amino acid sequence) [Xu 2016]; 6.6 (subunit AMPK-gamma, calculated from amino acid sequence) [Xu 2016]; 8.6 (subunit AMPK-alpha, calculated from amino acid sequence) [Xu 2016]
Substrates and products in Carassius auratus: ATP + [eukaryotic elongation factor-2] -> ADP + [eukaryotic elongation factor-2] phosphate (phosphorylation at Ser259 and Ser498) [Jibb 2008]
Cofactors in Carassius auratus: ATP [Jibb 2008]
Metals and ions in Carassius auratus: Mg2+ [Jibb 2008]
Activators (+) in Carassius auratus: AMP [Jibb 2008]; AMPK activity increases 5.5fold in liver during hypoxic exposure accompanied by a change in the AMP/ATP ratio, but not in muscle, brain, heart, or gill, overview [Jibb 2008]
Inhibitors (-) in Carassius auratus: hypoxia decreases the expression level of AMPK beta1 isozyme by about 50% [Jibb 2008]
Source tissue in Carassius auratus: brain [Jibb 2008]; gill [Jibb 2008]; heart [Jibb 2008]; liver [Jibb 2008]; AMPKalpha1 and AMPKbeta1 genes are ubiquitously expressed in goldfish tissues, AMPKalpha1a is most highly expressed in brain, kidney, and intestine, AMPKalpha1b in brain, kideny, and gill, AMPKbeta1 is most highly expressed in brain [Jibb 2008]; skeletal muscle [Jibb 2008]
Activators (+) in Sus scrofa: 5'-AMP [Stapleton 1996]
Function in Sus scrofa: malfunction (mutations in the gamma2 and gamma3 subunits result in glycogen storage disease) [Oakhill 2009]; metabolism (is a key regulator of cellular and whole-body energy homeostasis that co-ordinates metabolic pathways in order to balance nutrient supply with energy demand) [Oakhill 2009]
Source tissue in Sus scrofa: brain [Stapleton 1996]; heart [Stapleton 1996]; kidney [Stapleton 1996]; lung [Stapleton 1996]
Cloning in Sus scrofa: cDNA encoding porcine AMPK alpha1 isolated [Stapleton 1996]
Application in Sus scrofa: drug development (AMPK is regarded as one of the most promising targets for new drugs to treat the growing incidence of metabolic diseases such as obesity and type 2 diabetes and cardiovascular disease) [Oakhill 2009]
Natural substrates and products in Rattus norvegicus Sprague-Dawley: ATP + [hydroxymethylglutaryl-CoA reductase (NADPH)] -> ADP + [hydroxymethylglutaryl-CoA reductase (NADPH)] phosphate (inactivates EC 1.1.1.34 by phosphorylation) [Ferrer 1984]
Substrates and products in Rattus norvegicus Sprague-Dawley: ATP + [hydroxymethylglutaryl-CoA reductase (NADPH)] -> ADP + [hydroxymethylglutaryl-CoA reductase (NADPH)] phosphate [Ferrer 1984, Beg 1984a]; autophosphorylation in absence of substrate [Ferrer 1984, Beg 1987]; ATP + casein -> ADP + casein phosphate (relative kinase activity for low-MW kinase 8%, high MW-kinase 48%) [Beg 1987]; ATP + phosvitin -> ADP + phosvitin phosphate (relative kinase activity for low-MW kinase 2%, high MW-kinase 2%) [Beg 1987]; ATP + protamine -> ADP + protamine phosphate (relative kinase activity for low-MW kinase 24%, high MW-kinase 38%) [Beg 1987]; incorporates 0.5 mol phosphate/mol MW 53000 enzyme substrate fragment, 2 mol phosphate/mol native enzyme substrate [Beg 1987]; ATP + acetyl-CoA carboxylase -> ADP + [acetyl-CoA carboxylase] phosphate [Park 2002]; ATP + [malonylCoAdecarboxylase] -> ADP + [malonylCoAdecarboxylase]phosphate [Park 2002]; ATP + [sn-glycerol-3-phosphate acyltransferase] -> ADP + [sn-glycerol-3-phosphate acyltransferase]phosphate [Park 2002, Muoio 1999]; regulates triacylglycerolsynthesis and fatty acid oxidation in liver and muscle reciprocally [Muoio 1999]
Natural substrates and products in Ovis aries: ATP + [acetyl-CoA carboxylase] -> ADP + [acetyl-CoA carboxylase] phosphate (phosphorylation at Ser79) [Zhu 2008]; AMPK signalling pathways are downregulated and skeletal muscle development is impaired in fetuses of obese, over-nourished sheep without differences in energy status, i.e. the AMP/ATP ratio, overview. Decreased signalling of the AMPK system in skeletal muscle of fetuses of OB mothers may play a role in altered muscle development and development of insulin resistance in the offspring [Zhu 2008]
Cofactors in Ovis aries: ATP [Zhu 2008]
Metals and ions in Ovis aries: Mg2+ [Zhu 2008]
Activators (+) in Ovis aries: AMP [Zhu 2008]; phosphorylation of AMPK at Thr172 of the alpha-subunit activates the enzyme [Zhu 2008]
Source tissue in Ovis aries: fetus [Zhu 2008]; skeletal muscle (fetal, semitendinosus) [Zhu 2008]
Post-translational modification in Ovis aries: phosphoprotein (phosphorylation of AMPK at Thr172 of the alpha-subunit) [Zhu 2008]
Cofactors in Arabidopsis thaliana / Dictyostelium discoideum / Drosophila melanogaster / Giardia intestinalis / Physcomitrium patens / Trypanosoma brucei: ATP [Hardie 2008]
Metals and ions in Arabidopsis thaliana / Dictyostelium discoideum / Drosophila melanogaster / Giardia intestinalis / Physcomitrium patens / Trypanosoma brucei: Mg2+ [Hardie 2008]
Activators (+) in Arabidopsis thaliana / Dictyostelium discoideum / Drosophila melanogaster / Giardia intestinalis / Physcomitrium patens / Trypanosoma brucei: 5'-AMP [Hardie 2008]
Subunits in Arabidopsis thaliana / Dictyostelium discoideum / Drosophila melanogaster / Giardia intestinalis / Physcomitrium patens / Trypanosoma brucei: trimer (AMPK exists as heterotrimeric complexes comprising catalytic alpha subunits and regulatory beta and gamma subunits) [Hardie 2008]
Cloning in Arabidopsis thaliana / Dictyostelium discoideum / Drosophila melanogaster / Giardia intestinalis / Physcomitrium patens / Trypanosoma brucei: alpha, beta and subunit encoding genes, phylogenetic trees [Hardie 2008]
Substrates and products in Cricetulus griseus: enzyme functions as a metabolic sensor that monitors cellular AMP and ATP levels [Kishi 2000]
Activators (+) in Cricetulus griseus: 5'-AMP [Kishi 2000]; 5-amino-4-imidazolecarboxamide ribonucleoside [Kishi 2000]
Source tissue in Cricetulus griseus: ovary [Kishi 2000]
Subunits in Cricetulus griseus: heterotrimer [Kishi 2000]; heterotrimeric serine/threonine kinase consists of a catalytic alpha-subunit and 2 regulatory subunits beta and gamma, each subunit exists as multiple isoforms, alpha1, alpha2, beta1, beta2, gamma1, gamma2 and gamma3, giving 12 different possible combinantions of holoenzyme with different tissue distribution and subcellular localization [Kishi 2000]
Activators (+) in Cancer irroratus: the region flanking the regulatory T172 site of AMPKalpha subunit is phosphorylated by an upstream AMPKK. AMPK is activated during temperature stress. AMPK activity remains constant between 12 and 18°C, but increases up to 9.1fold between 18 and 30°C. Total AMPK protein expression levels do not vary significantly over this temperature range. Prolonged exposure for up to 6 h to the sublethal temperature of 26°C leads to a constant elevation of AMPK activity. Increase in AMPK activity above 18°C coincides with the decrease in reaction time [Frederich 2009]
Expression in Cancer irroratus: up-regulated (AMPKalpha mRNA levels increase continuously throughout exposure to 26°C, reaching 5.6times more after 6 h at 26°C than in the 12°C controls) [Frederich 2009]
Temperature optimum in Cancer irroratus: 28 °C [Frederich 2009]
Application in Cancer irroratus: AMPK is an earlier indicator of temperature stress in rock crabs than HSP70, especially during the initial response to high temperatures. AMPK activity is a cellular marker that indicates a thermal threshold, called the pejus temperature [Frederich 2009]
Activators (+) in Canis lupus familiaris: metformin (AMPK mediates the prevention of progression of heart failure by metformin. Protective effects of AMPK activation by metformin on cardiovascular disease) [Li 2010]
Source tissue in Canis lupus familiaris: heart [Li 2010]
Natural substrates and products in Rattus norvegicus Wistar: ATP + [hydroxymethylglutaryl-CoA reductase (NADPH)] -> ADP + [hydroxymethylglutaryl-CoA reductase (NADPH)] phosphate (inactivates EC 1.1.1.34 by phosphorylation) [Carling 1991]
Substrates and products in Rattus norvegicus Wistar: ATP + [hydroxymethylglutaryl-CoA reductase (NADPH)] -> ADP + [hydroxymethylglutaryl-CoA reductase (NADPH)] phosphate [Ingebritsen 1981, Carling 1991]; acetyl-CoA carboxylase kinase EC 2.7.1.128 and hydroxymethylglutaryl-CoA reductase kinase activity are catalyzed by the same enzyme [Carling 1991]
Substrates and products in Ictidomys tridecemlineatus: AMP + H2O => IMP + NH3 [Lanaspa 2015]
Source tissue in Ictidomys tridecemlineatus: liver (the hibernating 13-lined ground squirrel actively increases its fat stores in the liver during the summer, and this is associated with relatively low enzyme (total AMP-activated protein kinase, P-AMPK) activity. During hibernation fat synthesis is turned off while fat oxidation is increased and P-AMPK is activated, especially during the IBA. During torpor activity of P-AMPK declines) [Lanaspa 2015]
Substrates and products in Mus musculus C57/BL6J: ATP + acetyl-CoA carboxylase -> ADP + [acetyl-CoA carboxylase]phosphate [Quinn 2010]; ATP + acetyl-CoA carboxylase -> ADP + phosphorylated acetyl-CoA carboxylase [Choi 2008]
Activators (+) in Saccharomyces sp.: protein kinases Elm1, Pak1 and Tos3 phosphorylate and activate SNF1 [Zou 2008]

Enzyme: EC 2.7.11.31: [hydroxymethylglutaryl-CoA reductase (NADPH)] kinase.
Protein in Crassostrea gigas: J7H7T6, K1R1Z4, T1R3F6 [Guevelou 2013]
Names used in Crassostrea gigas: AMP-activated protein kinase [Guevelou 2013]; AMPK [Guevelou 2013]; AMPKalpha [Guevelou 2013]; AMPKbeta [Guevelou 2013]; AMPKgamma [Guevelou 2013]
Protein in Penaeus vannamei: A0A0F6RAR3, A0A0F6TML3, A0A0F6TN48 (A0A0F6RAR3: subunit AMPK-beta; Pacific white shrimp; A0A0F6TML3: subunit AMPK-gamma; Pacific white shrimp; A0A0F6TN48: subunit AMPK-alpha; Pacific white shrimp) [Xu 2016]
Names used in Penaeus vannamei: AMP-activated protein kinase [Xu 2016]; AMPK [Xu 2016]; AMPK-alpha (subunit) [Xu 2016]; AMPK-beta (subunit) [Xu 2016]; AMPK-gamma (subunit) [Xu 2016]
Protein in Carassius auratus: anoxia-tolerant goldfish [Jibb 2008]
Names used in Carassius auratus: AMP-activated protein kinase [Jibb 2008]; AMPK [Jibb 2008]
Protein in Sus scrofa: porcine [Stapleton 1996]; studied in [Oakhill 2009]
Names used in Sus scrofa: AMP-activated protein kinase [Oakhill 2009]; AMPK [Oakhill 2009]
Protein in Rattus norvegicus Sprague-Dawley: Sprague-Dawley [Ferrer 1984, Beg 1987, Park 2002, Muoio 1999, Musi 2001]
Protein in Ovis aries: obese ewes [Zhu 2008]
Names used in Ovis aries: AMP-activated protein kinase [Zhu 2008]; AMPK [Zhu 2008]
Protein in Arabidopsis thaliana / Dictyostelium discoideum / Drosophila melanogaster / Giardia intestinalis / Physcomitrium patens / Trypanosoma brucei: studied in [Hardie 2008]
Names used in Arabidopsis thaliana / Dictyostelium discoideum / Drosophila melanogaster / Giardia intestinalis / Physcomitrium patens / Trypanosoma brucei: AMP-activated protein kinase [Hardie 2008]; AMPK [Hardie 2008]
Protein in Cricetulus griseus: chinese hamster, cell line CHO-G4myc [Kishi 2000]
Protein in Cancer irroratus: B8Y8L1, B8Y8L2 (B8Y8L1: AMPKgamma subunit; B8Y8L2: AMPKalpha) [Frederich 2009]
Names used in Cancer irroratus: AMP-activated protein kinase [Frederich 2009]; AMPK [Frederich 2009]
Protein in Canis lupus familiaris: studied in [Li 2010]
Names used in Canis lupus familiaris: AMP-activated protein kinase [Li 2010]; AMPK [Li 2010]
Protein in Rattus norvegicus Wistar: Wistar [Carling 1991]
Protein in Ictidomys tridecemlineatus: studied in [Lanaspa 2015]
Names used in Ictidomys tridecemlineatus: AMPK [Lanaspa 2015]
Protein in Mus musculus C57/BL6J: C57BL/6J mice [Gundewar 2009, Quinn 2010, Choi 2008]
Protein in Saccharomyces sp.: studied in [Zou 2008]
Names used in Saccharomyces sp.: Snf1 (yeast homolog of mammalian AMPK) [Zou 2008]
Protein in Mus musculus C57BL/6/129: Prkaa1 (Q5EG47) [Wang 2016]

References:
[Ingebritsen 1981] Ingebritsen, T.S.; Parker, R.A.; Gibson, D.M. Regulation of liver hydroxymethylglutaryl-CoA reductase by a bicyclic phosphorylation system (1981), J. Biol. Chem., 256, 1138-1144.
[Carling 1991] Carling, D.; Clarke, P.R.; Hardie, D.G. Adenosine monophosphate-activated protein kinase: hydroxymethylglutaryl-CoA reductase kinase (1991), Methods Enzymol., 200, 362-371.
[Stapleton 1996] Stapleton, D.; Mitchelhill, K.I.; Gao, G.; Widmer, J.; Michell, B.J.; Teh, T.; House, C.M.; Fernandez, C.S.; Cox, T.; Witters, L.A.; Kemp, B.E. Mammalian AMP-activated protein kinase subfamily (1996), J. Biol. Chem., 271, 611-614.
[Ferrer 1984] Ferrer, A.; Hegardt, F.G. Phosphorylation of 3-hydroxy-3-methylglutaryl coenzyme A reductase by microsomal 3-hydroxy-3-methylglutaryl coenzyme A reductase kinase (1984), Arch. Biochem. Biophys., 230, 227-237.
[Beg 1987] Beg, Z.H.; Stonik, J.A.; Brewer, H.B. Phosphorylation and modulation of the enzymic activity of native and protease-cleaved purified hepatic 3-hydroxy-3-methylglutaryl-coenzyme A reductase by a calcium/calmodulin-dependent protein kinase (1987), J. Biol. Chem., 262, 13228-13240.
[Park 2002] Park, H.; Kaushik, V.K.; Constant, S.; Prentki, M.; Przybytkowski, E.; Ruderman, N.B.; Saha, A.K. Coordinate regulation of malonyl-CoA decarboxylase, sn-glycerol-3-phosphate acyltransferase, and acetyl-CoA carboxylase by AMP-activated protein kinase in rat tissues in response to exercise (2002), J. Biol. Chem., 277, 32571-32577.
[Beg 1984a] Beg, Z.H.; Stonik, J.A.; Brewer, B. In vivo modulation of rat liver 3-hydroxy-3-methylglutaryl-coenzyme A reductase, reductase kinase, and reductase kinase kinase by mevalonolactone (1984), Proc. Natl. Acad. Sci. USA, 81, 7293-7297.
[Muoio 1999] Muoio, D.M.; Seefeld, K.; Witters, L.A.; Coleman, R.A. AMP-activated kinase reciprocally regulates triacylglycerol synthesis and fatty acid oxidation in liver and muscle: evidence that sn-glycerol-3-phosphate acyltransferase is a novel target (1999), Biochem. J., 338, 783-791.
[Kishi 2000] Kishi, K.; Yuasa, T.; Minami, A.; Yamada, M.; Hagi, A.; Hayashi, H.; Kemp, B.E.; Witters, L.A.; Ebina, Y. AMP-activated protein kinase is activated by the stimulations of G(q)-coupled receptors (2000), Biochem. Biophys. Res. Commun., 276, 16-22.
[Musi 2001] Musi, N.; Hayashi, T.; Fujii, N.; Hirshman, M.F.; Witters, L.A.; Goodyear, L.J. AMP-activated protein kinase activity and glucose uptake in rat skeletal muscle (2001), Am. J. Physiol., 280, E677-684.
[Hardie 2008] Hardie, D.G. Role of AMP-activated protein kinase in the metabolic syndrome and in heart disease (2008), FEBS Lett., 582, 81-89.
[Jibb 2008] Jibb, L.A.; Richards, J.G. AMP-activated protein kinase activity during metabolic rate depression in the hypoxic goldfish, Carassius auratus (2008), J. Exp. Biol., 211, 3111-3122.
[Zhu 2008] Zhu, M.J.; Han, B.; Tong, J.; Ma, C.; Kimzey, J.M.; Underwood, K.R.; Xiao, Y.; Hess, B.W.; Ford, S.P.; Nathanielsz, P.W.; Du, M. AMP-activated protein kinase signalling pathways are down regulated and skeletal muscle development impaired in fetuses of obese, over-nourished sheep (2008), J. Physiol., 586, 2651-2664.
[Oakhill 2009] Oakhill, J.S.; Scott, J.W.; Kemp, B.E. Structure and function of AMP-activated protein kinase (2009), Acta Physiol. (Oxf.), 196, 3-14.
[Gundewar 2009] Gundewar, S.; Calvert, J.W.; Jha, S.; Toedt-Pingel, I.; Ji, S.Y.; Nunez, D.; Ramachandran, A.; Anaya-Cisneros, M.; Tian, R.; Lefer, D.J. Activation of AMP-activated protein kinase by metformin improves left ventricular function and survival in heart failure (2009), Circ. Res., 104, 403-411.
[Zou 2008] Zou, M.H.; Wu, Y. AMP-activated protein kinase activation as a strategy for protecting vascular endothelial function (2008), Clin. Exp. Pharmacol. Physiol., 35, 535-545.
[Li 2010] Li, C.; Keaney, J.F. AMP-activated protein kinase: a stress-responsive kinase with implications for cardiovascular disease (2010), Curr. Opin. Pharmacol., 10, 111-115.
[Quinn 2010] Quinn, J.M.; Tam, S.; Sims, N.A.; Saleh, H.; McGregor, N.E.; Poulton, I.J.; Scott, J.W.; Gillespie, M.T.; Kemp, B.E.; van Denderen, B.J. Germline deletion of AMP-activated protein kinase beta subunits reduces bone mass without altering osteoclast differentiation or function (2010), FASEB J., 24, 275-285.
[Choi 2008] Choi, H.C.; Song, P.; Xie, Z.; Wu, Y.; Xu, J.; Zhang, M.; Dong, Y.; Wang, S.; Lau, K.; Zou, M.H. Reactive nitrogen species is required for the activation of the AMP-activated protein kinase by statin in vivo (2008), J. Biol. Chem., 283, 20186-20197.
[Frederich 2009] Frederich, M.; ORourke, M.R.; Furey, N.B.; Jost, J.A. AMP-activated protein kinase (AMPK) in the rock crab, Cancer irroratus: an early indicator of temperature stress (2009), J. Exp. Biol., 212, 722-730.
[Wang 2016] Wang, Y.; Viollet, B.; Terkeltaub, R.; Liu-Bryan, R. AMP-activated protein kinase suppresses urate crystal-induced inflammation and transduces colchicine effects in macrophages (2016), Ann. Rheum. Dis., 75, 286-294.
[Guevelou 2013] Guevelou, E.; Huvet, A.; Galindo-Sanchez, C.E.; Milan, M.; Quillien, V.; Daniel, J.Y.; Quere, C.; Boudry, P.; Corporeau, C. Sex-specific regulation of AMP-activated protein kinase (AMPK) in the Pacific oyster Crassostrea gigas (2013), Biol. Reprod., 89, 100.
[Lanaspa 2015] Lanaspa, M.A.; Epperson, L.E.; Li, N.; Cicerchi, C.; Garcia, G.E.; Roncal-Jimenez, C.A.; Trostel, J.; Jain, S.; Mant, C.T.; Rivard, C.J.; Ishimoto, T.; Shimada, M.; Sanchez-Lozada, L.G.; Nakagawa, T.; Jani, A.; Stenvinkel, P.; Martin, S.L.; Johnson, R.J. Opposing activity changes in AMP deaminase and AMP-activated protein kinase in the hibernating ground squirrel (2015), PLoS ONE, 10, e0123509 .
[Xu 2016] Xu, C.; Li, E.; Xu, Z.; Wang, S.; Chen, K.; Wang, X.; Li, T.; Qin, J.; Chen, L. Molecular characterization and expression of AMP-activated protein kinase in response to low-salinity stress in the Pacific white shrimp Litopenaeus vannamei (2016), Comp. Biochem. Physiol. B Biochem. Mol. Biol., 198, 79-90 .